# MIER1 histone deacetylase complex, HDAC1 variant
Organism: Homo sapiens
Complex Portal accession: CPX-2184
Also called: MIER1 transcriptional corepressor complex

Class I histone deacetylase complex with a role in transcriptional repression, by acting as an epigenetic eraser removing acetyl groups from histone tails. This results in the loss of binding sites for regulatory reader proteins and causes chromatin compaction by restoring the positive charge on histone tails. May act downstream of the Polycomb repressive 2 family of complexes to expand regions of repressed chromatin and may bind and deposit histone octamers onto nucleosome-depleted regions of DNA.

Gene Ontology: histone deacetylase activity (GO:0004407); histone deacetylase complex (GO:0000118); transcription corepressor activity (GO:0003714)

Components:
HDAC1 (Histone deacetylase 1, UniProt Q13547)
MIER1 (Mesoderm induction early response protein 1, UniProt Q8N108)

EC: 3.5.1.98
Rhea reactions: RHEA:58196
Evidence: physical interaction evidence used in manual assertion (ECO:0000353); intact:EBI-5590863
References: PMID 28046085, PMID 12482978, PMID 37099381